TRDC: innate immunity interactions
Curated in InnateDB. Organism: Homo sapiens.

- Complex of 3 interactors (physical association). surface plasmon resonance array, PMID 24076636; x-ray crystallography, PMID 24076636
- TRDC interacts with Lef1 (physical association; TRDC dna). electrophoretic mobility shift assay, PMID 1752444; electrophoretic mobility supershift assay, PMID 1752444